Possible Homo sapiens genes, matched automatically to the figure's text: GSK3B, APC, RPS6
Possible Mus musculus genes, matched automatically to the figure's text: Gsk3b, Apc, Rps6

Caption: This figure briefly summarizes canonical Wnt signaling. A, In the absence of Wnt ligand, cytosolic β-Catenin is phosphorylated, ubiquitinated, and degraded by the proteasome to prevent the expression of Wnt target genes. B, However, in the presence of Wnt ligand, cytosolic β-Catenin is stabilized and translocates to the nucleus, where it acts as a co-activator and facilitates the transcription of Wnt target genes. Dkk1 antagonizes canonical Wnt signaling by binding to the Wnt co-receptor LRP5/6 and preventing formation of the Wnt-Frizzled-LRP5/6 complex. See text for further details. APC, adenomatous polyposis coli, β-Cat, β-Catenin; β-TrCP, Beta-Transducing repeat-Containing Protein; Dvl, Disheveled; CKI, Casein Kinase I; Dkk1, Dickkopf-1; GSK3β, Glycogen Synthase Kinase 3β; LRP5/6, Low Density Lipoprotein-Related Protein 5/6; TCF/LEF, T Cell Factor/Lymphoid Enhancing Factor; Ub, Ubiquitin; Wnt, Wingless.
Paper: Estrogen Regulation of Dkk1 and Wnt/β-Catenin Signaling in Neurodegenerative Disease. Erin L. Scott, et al. Brain Res. ;1514:63-74. PMC3801191, F1
Pathway figure: Estrogen Regulation of Dkk1 and Wnt/Beta-Catenin Signaling in Neurodegenerative Disease
